Organism: Homo sapiens

Regulation collected from pathway and interaction resources:
E2F4 (Transcription factor E2F4) regulates transcription of [this gene product] [HOCOMOCO, HTRIdb, JASPAR, PAZAR, DoRothEA confidence C; PMID 17531812]
FOXP3 (Forkhead box protein P3) regulates transcription of [this gene product] [HTRIdb; PMID 20554955]

Intercellular roles and location: intracellular, transmembrane

Target: WDR81
Identifier: Q562E7
Protein name: WD repeat-containing protein 81